RHEA:50504: N-terminal amino-acid N(alpha)-acetyltransferase NatA

Enzyme classification: EC 2.3.1.255, N-terminal amino-acid N(alpha)-acetyltransferase NatA
Equation: N-terminal L-seryl-[protein] + acetyl-CoA = N-terminal N(alpha)-acetyl-L-seryl-[protein] + CoA + H(+)
Left side:
- N-terminal L-seryl-[protein]: GENERIC:12703; reactive part N-terminal L-serine residue (CHEBI:64738)
- acetyl-CoA [acetyl-CoA(4−)]: CHEBI:57288; formula C23H34N7O17P3S, charge -4; SMILES CC(=O)SCCNC(=O)CCNC(=O)[C@H](O)C(C)(C)COP(=O)([O-])OP(=O)([O-])OC[C@H]1O[C@@H](n2cnc3c(N)ncnc32)[C@H](O)[C@@H]1OP(=O)([O-])[O-]
Right side:
- N-terminal N(alpha)-acetyl-L-seryl-[protein]: GENERIC:12704; reactive part N-terminal N(alpha)-acetyl-L-serine residue (CHEBI:83690)
- CoA [coenzyme A(4−)]: CHEBI:57287; formula C21H32N7O16P3S, charge -4; SMILES CC(C)(COP(=O)([O-])OP(=O)([O-])OC[C@H]1O[C@@H](n2cnc3c(N)ncnc32)[C@H](O)[C@@H]1OP(=O)([O-])[O-])[C@@H](O)C(=O)NCCC(=O)NCCS
- H(+) [hydron]: CHEBI:15378; formula H, charge 1; SMILES [H+]
Reaction SMILES (left to right): *C(=O)[C@@H]([NH3+])CO.CC(=O)SCCNC(=O)CCNC(=O)[C@H](O)C(C)(C)COP(=O)([O-])OP(=O)([O-])OC[C@H]1O[C@@H](N2C=NC3=C2N=CN=C3N)[C@H](O)[C@@H]1OP(=O)([O-])[O-]>>*C(=O)[C@H](CO)NC(C)=O.CC(C)(COP(=O)([O-])OP(=O)([O-])OC[C@H]1O[C@@H](N2C=NC3=C2N=CN=C3N)[C@H](O)[C@@H]1OP(=O)([O-])[O-])[C@@H](O)C(=O)NCCC(=O)NCCS.[H+]
Status: approved, chemically balanced.
Gene Ontology function: GO:1990189 protein N-terminal-serine acetyltransferase activity
Cross-references: MetaCyc RXN-17863
Specific form of: an N-terminal L-alpha-aminoacyl-[protein] + acetyl-CoA = N-terminal N(alpha)-acetyl-L-alpha-aminoacyl-[protein] + CoA + H(+) (RHEA:21028)
General form of 3 reaction(s):
- N-terminal L-seryl-[ribosomal protein bL12] + acetyl-CoA = N-terminal N(alpha)-acetyl-L-seryl-[ribosomal protein bL12] + CoA + H(+) (RHEA:43760)
- N-terminal L-seryl-[histone H4] + acetyl-CoA = N-terminal N(alpha)-acetyl-L-seryl-[histone H4] + CoA + H(+) (RHEA:50596)
- N-terminal L-seryl-[histone H2A] + acetyl-CoA = N-terminal N(alpha)-acetyl-L-seryl-[histone H2A] + CoA + H(+) (RHEA:50600)

Enzymes curated in Swiss-Prot (20 proteins, 12 organisms):
- Arabidopsis thaliana (Mouse-ear cress): NSI, GCN5-related N-acetyltransferase 2, chloroplastic (Q7X9V3; experimental; PMID:32633465); GNAT6, GCN5-related N-acetyltransferase 6, chloroplastic (Q8GUT5; experimental; PMID:32633465); GNAT7, GCN5-related N-acetyltransferase 7, chloroplastic (Q94AC8; experimental; PMID:32633465); GNAT10, GCN5-related N-acetyltransferase 10, chloroplastic (Q9C7G6; experimental; PMID:32633465); NAA10, N-terminal acetyltransferase A complex catalytic subunit NAA10 (Q9FKI4; experimental; PMID:25966763); GNAT5, GCN5-related N-acetyltransferase 5, chloroplastic (Q9LR91; experimental; PMID:32633465); GNAT4, GCN5-related N-acetyltransferase 4, chloroplastic (Q9ZV08; experimental; PMID:25951519, PMID:32633465)
- Homo sapiens (Human): NAA10, N-alpha-acetyltransferase 10 (P41227; experimental; PMID:15496142, PMID:19420222, PMID:25489052, PMID:29754825); NAA11, N-alpha-acetyltransferase 11 (Q9BSU3; by similarity)
- Mycobacterium tuberculosis (strain ATCC 25618 / H37Rv): rimI, N-alpha-acetyltransferase RimI (I6YG32; experimental; PMID:27353550)
- Saccharolobus solfataricus (strain ATCC 35092 / DSM 1617 / JCM 11322 / P2) (Sulfolobus solfataricus): ard1, N-alpha-acetyltransferase (Q980R9; experimental; PMID:17511810, PMID:23959863, PMID:25728374)
- Saccharomyces cerevisiae (strain ATCC 204508 / S288c) (Baker's yeast): ARD1, N-terminal acetyltransferase A complex catalytic subunit ARD1 (P07347; experimental; PMID:1600941, PMID:2551674)
- Bos taurus (Bovine): NAA10, N-alpha-acetyltransferase 10 (Q2KI14; by similarity)
- Caenorhabditis elegans: daf-31, N-alpha-acetyltransferase daf-31 (O61219; by similarity)
- Mus musculus (Mouse): Naa11, N-alpha-acetyltransferase 11 (Q3UX61; by similarity); Naa10, N-alpha-acetyltransferase 10 (Q9QY36; by similarity)
- Rattus norvegicus (Rat): Naa11, N-alpha-acetyltransferase 11 (Q4V8K3; by similarity)
- Schizosaccharomyces pombe (strain 972 / ATCC 24843) (Fission yeast): ard1, N-terminal acetyltransferase A complex catalytic subunit ard1 (Q9UTI3; by similarity)
- Sulfolobus acidocaldarius (strain ATCC 33909 / DSM 639 / JCM 8929 / NBRC 15157 / NCIMB 11770): Saci_0459, N-alpha-acetyltransferase (Q4JBG0; by similarity)
- Sulfurisphaera tokodaii (strain DSM 16993 / JCM 10545 / NBRC 100140 / 7) (Sulfolobus tokodaii): STK_02580, N-alpha-acetyltransferase (Q976C3; by similarity)

Literature: PMID:25951519, PMID:12888564, PMID:1600941, PMID:32633465, PMID:25966763, PMID:14517307, PMID:25987439, PMID:15496142, PMID:2551674, PMID:27353550
